Possible Homo sapiens genes, matched automatically to the figure's text: GRB2, BAD, DOCK2, RHOA, DAO
Possible Mus musculus genes, matched automatically to the figure's text: Grb2, ac, ci, Bad, Dock2, Tim, Rhoa, Dao

Caption: Chemokine Signaling Pathway Based on DAVID Analysis of KEGG Pathway Database. The CXCL9/10/11 protein is the CXC chemokine class. The CXC chemokine class is a subfamily of the Chemokine family. The CXCL9/10/11 genes are selective ligands for CXCR3. CXCL9/10/11-CXCR3 gene expression can regulate PD-L1 expression by activating the Jak/STAT (□) pathway related to immune evasion from T cells
Paper: Transcriptome Related to Avoiding Immune Destruction in Nasopharyngeal Cancer in Indonesian Patients Using Next-Generation Sequencing. Risky Hiskia Poluan, et al. Asian Pac J Cancer Prev. 2020 Sep;21(9):2593-2601. PMC7779461, F5
Pathway figure: Chemokine Signaling Pathway Based on DAVID Analysis of KEGG Pathway Database
